Possible Homo sapiens genes, matched automatically to the figure's text: CCND1, PTEN, MTOR
Possible Mus musculus genes, matched automatically to the figure's text: Ccnd1, Pten, Mtor, ras

Caption: Graphic representation of the most relevant pathways regulating sustaining proliferative signaling in oral squamous cell carcinomas. (A) Tyrosine kinase receptors (e.g., EGFR or ErbB2) may be activated on the cell membrane by extracellular growth factors (e.g., EGF) or by constitutive mutations of the genes that encode them. Consequently, (B) Ras is downstream activated through the stimulation of these receptors, although Ras can be also activated by mutations, representing an influential central point in oral carcinogenesis, able to stimulate two important downstream oncogenic pathways: PI3K (pathway graphically represented in purple) and/or MAPK (pathway graphically represented in pink). (C) The PI3K pathway (PI3K-Akt-mTor, green), which can be blocked by its potent supressor PTEN (C), regulates the downstream translation of CCND1 mRNA via mTor (C). This pathway can also be constitutively activated by PI3K mutations (C). In parallel, (D) the endpoint of the MAPK pathway (Raf-MEK-Erk; in pink), which can also be activated by the constitutive mutation of Raf (D), is the Erk-mediated transcriptional activation of CCND1 (D). A third key pathway in the oncogenic activation of cyclin D1 is (E) NF-kB (in blue), which can be activated by IKK, as a consequence of PI3K pathway activation. (F) CCND1 transcriptional activation mediated by ERK, and the mTor-mediated translation of its messenger RNA, are both essential for the ribosomal synthesis of cyclin D1, which forms complexes with its binding partners, CDK4/6, that finally translocate to the nucleus. (G) Nuclear Cyclin D1-CDK4/6 complexes subsequently activate the retinoblastoma pathway, in which the release of transcription factors E2F is induced by the translocation of a phosphato group, (H) with progression from the G1 to the S phase of the cell cycle. The activation of the retinoblastoma pathway can be prevented (I) through the potent inhibition of Cyclin D1-CDK4/6 by the product of tumor suppressor gene CDKN2A (i.e., p16INK4), blocking cell cycle advance, or alternatively by the tumor supressor p53 (J), which plays an important role arresting cell cycle progression, repairing the damaged DNA or finally promoting apoptosis, in an effort to prevent sustaining proliferation in cancer cells (adapted with permission from []).
Paper: Hallmarks of Cancer Expression in Oral Lichen Planus: A Scoping Review of Systematic Reviews and Meta-Analyses. Miguel Ángel González-Moles, et al. Int J Mol Sci. 2022 Nov;23(21):13099. PMC9658487, F5
Pathway figure: Hallmarks of Cancer Expression in Oral Lichen Planus: A Scoping Review of Systematic Reviews and Meta-Analyses
